Regulated entity: RABGGTA
Type: protein
Organism: Homo sapiens
Identifier: Q92696
Protein name: Geranylgeranyl transferase type-2 subunit alpha

Curated causal relations that act on it:
1. CHM (Rab proteins geranylgeranyltransferase component A 1) down-regulates the activity of RABGGTA by binding.
  Evidence (PMID 18532927; Homo sapiens, HEK-293 cell): Prenylation (or geranylgeranylation) of Rab GTPases is catalysed by RGGT (Rab geranylgeranyl transferase) and requires REP (Rab escort protein). In the classical pathway, REP associates first with unprenylated Rab, which is then prenylated by RGGT. In the alternative pathway, REP associates first with RGGT; this complex then binds and prenylates Rab proteins.